MNXR117264: geranal lyase

Reaction: (2E)-geranial + H2O = sulcatone + acetaldehyde
Mass and charge balanced.
Compounds:
- (2E)-geranial (MNXM1368412; chebi:16980), C10H16O, charge 0, SMILES CC(C)=CCC/C(C)=C/C=O
- H2O (WATER; mnx:WATER), H2O, charge 0, SMILES [H]O[H]
- sulcatone (MNXM2867; chebi:16310), C8H14O, charge 0, SMILES CC(=O)CCC=C(C)C
- acetaldehyde (MNXM75; chebi:15343), C2H4O, charge 0, SMILES CC=O

The same reaction in each source database:
- MetaCyc RXN-11971 (geranal lyase): geranial + H2O => sulcatone + acetaldehyde
- ModelSEED rxn22280 (geranal lyase; RXN-11971.c): H2O + Geranial = Acetaldehyde + Sulcatone
